Rffl: innate immunity interactions
Curated in InnateDB. Organism: Mus musculus.

- Rffl interacts with Cebpd (physical association; Rffl dna). chromatin immunoprecipitation array, macrophage, bone marrow, PMID 19270711